Enzyme: RMT2
Species: Saccharomyces cerevisiae
Database: iPTMnet
Note: the organism is that of the substrates

Substrates (methylation sites) (2):
- RPL12B (60S ribosomal protein uL11 RPL12B): R67 (UniProt); PMID 11856739
- RPL12A (60S ribosomal protein uL11 RPL12A): R67 (UniProt); PMID 11856739
